(+)-Linalool (cpd08243) in ModelSEED biochemistry

formula C10H18O, charge 0, mass 154.0; SMILES C=CC(C)(O)CCC=C(C)C; InChIKey CDOSHBSSFJOMGT-SNVBAGLBSA-N

Synonyms: (3S)-3,7-dimethyl-1,6-octadien-3-ol; (3S)-3,7-dimethylocta-1,6-dien-3-ol; (3S)-Linalool; (3S)-linalool; (S)-(+)-linalool; (S)-(+)-Linalool; (S)-3,7-dimethyl-1,6-octadien-3-ol; (S)-Linalol

KEGG C11389; MetaCyc CPD-8997; ChEBI 98

Formed in:
- H2O + Geranyldiphosphate => PPi + (+)-Linalool (rxn07447, EC 4.2.3.-, 4.2.3.25)
- Geraniol <=> (+)-Linalool (rxn16554, EC 5.4.4.4)
Consumed in:
- (+)-Linalool <=> H2O + Myrcene (rxn16548, EC 4.2.1.127)
- NADH + O2 + H+ + (+)-Linalool => H2O + NAD + (E)-3,7-Dimethylocta-1,6-diene-3,8-diol (rxn16760, EC 1.14.13.151)
- 2 NADH + 2 O2 + 2 H+ + (+)-Linalool => 3 H2O + 2 NAD + (6E)-8-Oxolinalool (rxn16765, EC 1.14.13.151)
- NADP + (+)-Linalool => NADPH + H+ + 4-isopropylcyclohexenecarbaldehyde (rxn35910, EC 1.1.1.71)
- NAD + (+)-Linalool => NADH + H+ + 4-isopropylcyclohexenecarbaldehyde (rxn35911, EC 1.1.1.71)
- NADP + H+ + (+)-Linalool <=> NADPH + (R)-(+)-Citronellal (rxn35975, EC 1.1.1.71)
- NAD + H+ + (+)-Linalool <=> NADH + (R)-(+)-Citronellal (rxn35976, EC 1.1.1.71)
- NADP + H+ + (+)-Linalool <=> NADPH + (S)-(-)-Citronellal (rxn36190, EC 1.1.1.71)
- NAD + H+ + (+)-Linalool <=> NADH + (S)-(-)-Citronellal (rxn36191, EC 1.1.1.71)
- NADP + 3 H+ + (+)-Linalool <=> NADPH + Decanal (rxn36206, EC 1.1.1.71)
- NAD + 3 H+ + (+)-Linalool <=> NADH + Decanal (rxn36207, EC 1.1.1.71)
- NADP + (+)-Linalool <=> NADPH + H+ + Geranial (rxn36310, EC 1.1.1.71)
- NAD + (+)-Linalool <=> NADH + H+ + Geranial (rxn36311, EC 1.1.1.71)